One subsystem of OptFlux repository model Nmb_iTM560, a genome-scale metabolic model of an organism that the file does not name: 72 reactions and 10 genes.
The model file names no subsystems; reactions are grouped by the subsystem or pathway that their identifiers have in BiGG, VMH, KEGG or MetaCyc, so a group may be only a fragment of its pathway.

- 1,2-Diacyl-sn-glycerol (didodecanoyl, n-C12:0) + ATP C10H12N5O13P3 -> ADP C10H12N5O10P2 + H+ + 1,2-didodecanoyl-sn-glycerol 3-phosphate in the cytosol. Diacylglycerol kinase (n-C12:0), encoded by NMB1558.
- CTP C9H12N3O14P3 + H+ + 1,2-didodecanoyl-sn-glycerol 3-phosphate -> CDP-1,2-didodecanoylglycerol + Diphosphate in the cytosol. CDP-diacylglycerol synthetase (n-C12:0) (EC 2.7.7.41), encoded by NMB0185.
- CDP-1,2-didodecanoylglycerol + Glycerol 3-phosphate -> CMP C9H12N3O8P + H+ + Phosphatidylglycerophosphate (didodecanoyl, n-C12:0) in the cytosol. Phosphatidylglycerol synthase (n-C12:0) (EC 2.7.8.5), encoded by NMB1588.
- H2O + Phosphatidylglycerophosphate (didodecanoyl, n-C12:0) -> Phosphatidylglycerol (didodecanoyl, n-C12:0) + Phosphate in the cytosol. Phosphatidylglycerol phosphate phosphatase (n-C14:0) (EC 3.1.3.27), encoded by NMB0386.
- CDP-1,2-didodecanoylglycerol + L-Serine -> CMP C9H12N3O8P + H+ + Phosphatidylserine (didodecanoyl, n-C12:0) in the cytosol. Phosphatidylserine syntase (n-C12:0) (EC 2.7.8.8), encoded by NMB1318.
- H+ + Phosphatidylserine (didodecanoyl, n-C12:0) + 1e-07 Pyridoxal 5'-phosphate -> CO2 + Phosphatidylethanolamine (didodecanoyl, n-C12:0) in the cytosol. Phosphatidylserine decarboxylase (n-C12:0) (EC 4.1.1.65), encoded by NMB0963.
- 1,2-Diacyl-sn-glycerol (ditetradecanoyl, n-C14:0) + ATP C10H12N5O13P3 -> ADP C10H12N5O10P2 + H+ + 1,2-ditetradecanoyl-sn-glycerol 3-phosphate in the cytosol. Diacylglycerol kinase (n-C14:0), encoded by NMB1558.
- CTP C9H12N3O14P3 + H+ + 1,2-ditetradecanoyl-sn-glycerol 3-phosphate -> CDP-1,2-ditetradecanoylglycerol + Diphosphate in the cytosol. CDP-diacylglycerol synthetase (n-C14:0) (EC 2.7.7.41), encoded by NMB0185.
- CDP-1,2-ditetradecanoylglycerol + Glycerol 3-phosphate -> CMP C9H12N3O8P + H+ + Phosphatidylglycerophosphate (ditetradecanoyl, n-C14:0) in the cytosol. Phosphatidylglycerol synthase (n-C14:0), encoded by NMB1588.
- H2O + Phosphatidylglycerophosphate (ditetradecanoyl, n-C14:0) -> Phosphatidylglycerol (ditetradecanoyl, n-C14:0) + Phosphate in the cytosol. Phosphatidylglycerol phosphate phosphatase (n-C14:0), encoded by NMB0386.
- CDP-1,2-ditetradecanoylglycerol + L-Serine -> CMP C9H12N3O8P + H+ + Phosphatidylserine (ditetradecanoyl, n-C14:0) in the cytosol. Phosphatidylserine syntase (n-C14:0), encoded by NMB1318.
- H+ + Phosphatidylserine (ditetradecanoyl, n-C14:0) + 1e-07 Pyridoxal 5'-phosphate -> CO2 + Phosphatidylethanolamine (ditetradecanoyl, n-C14:0) in the cytosol. Phosphatidylserine decarboxylase (n-C14:0), encoded by NMB0963.
- 1,2-Diacyl-sn-glycerol (ditetradec-7-enoyl, n-C14:1) + ATP C10H12N5O13P3 -> ADP C10H12N5O10P2 + H+ + 1,2-ditetradec-7-enoyl-sn-glycerol 3-phosphate in the cytosol. Diacylglycerol kinase (n-C14:1), encoded by NMB1558.
- CTP C9H12N3O14P3 + H+ + 1,2-ditetradec-7-enoyl-sn-glycerol 3-phosphate -> CDP-1,2-ditetradec-7-enoylglycerol + Diphosphate in the cytosol. CDP-diacylglycerol synthetase (n-C14:1) (EC 2.7.7.41), encoded by NMB0185.
- CDP-1,2-ditetradec-7-enoylglycerol + Glycerol 3-phosphate -> CMP C9H12N3O8P + H+ + Phosphatidylglycerophosphate (ditetradec-7-enoyl, n-C14:1) in the cytosol. Phosphatidylglycerol synthase (n-C14:1), encoded by NMB1588.
- H2O + Phosphatidylglycerophosphate (ditetradec-7-enoyl, n-C14:1) -> Phosphatidylglycerol (ditetradec-7-enoyl, n-C14:1) + Phosphate in the cytosol. Phosphatidylglycerol phosphate phosphatase (n-C14:1), encoded by NMB0386.
- CDP-1,2-ditetradec-7-enoylglycerol + L-Serine -> CMP C9H12N3O8P + H+ + Phosphatidylserine (ditetradec-7-enoyl, n-C14:1) in the cytosol. Phosphatidylserine syntase (n-C14:1), encoded by NMB1318.
- H+ + Phosphatidylserine (ditetradec-7-enoyl, n-C14:1) + 1e-07 Pyridoxal 5'-phosphate -> CO2 + Phosphatidylethanolamine (ditetradec-7-enoyl, n-C14:1) in the cytosol. Phosphatidylserine decarboxylase (n-C14:1), encoded by NMB0963.
- 1,2-Diacyl-sn-glycerol (dihexadecanoyl, n-C16:0) + ATP C10H12N5O13P3 -> ADP C10H12N5O10P2 + H+ + 1,2-dihexadecanoyl-sn-glycerol 3-phosphate in the cytosol. Diacylglycerol kinase (n-C16:0) (EC 2.7.1.107), encoded by NMB1558.
- CTP C9H12N3O14P3 + H+ + 1,2-dihexadecanoyl-sn-glycerol 3-phosphate -> CDP-1,2-dihexadecanoylglycerol + Diphosphate in the cytosol. CDP-diacylglycerol synthetase (n-C16:0) (EC 2.7.7.41), encoded by NMB0185.
- CDP-1,2-dihexadecanoylglycerol + Glycerol 3-phosphate -> CMP C9H12N3O8P + H+ + Phosphatidylglycerophosphate (dihexadecanoyl, n-C16:0) in the cytosol. Phosphatidylglycerol synthase (n-C16:0) (EC 2.7.8.5), encoded by NMB1588.
- H2O + Phosphatidylglycerophosphate (dihexadecanoyl, n-C16:0) -> Phosphatidylglycerol (dihexadecanoyl, n-C16:0) + Phosphate in the cytosol. Phosphatidylglycerol phosphate phosphatase (n-C16:0) (EC 3.1.3.27), encoded by NMB0386.
- CDP-1,2-dihexadecanoylglycerol + L-Serine -> CMP C9H12N3O8P + H+ + Phosphatidylserine (dihexadecanoyl, n-C16:0) in the cytosol. Phosphatidylserine syntase (n-C16:0) (EC 2.7.8.8), encoded by NMB1318.
- H+ + Phosphatidylserine (dihexadecanoyl, n-C16:0) + 1e-07 Pyridoxal 5'-phosphate -> CO2 + Phosphatidylethanolamine (dihexadecanoyl, n-C16:0) in the cytosol. Phosphatidylserine decarboxylase (n-C16:0) (EC 4.1.1.65), encoded by NMB0963.
- 1,2-Diacyl-sn-glycerol (dioctadecanoyl, n-C18:0) + ATP C10H12N5O13P3 -> ADP C10H12N5O10P2 + H+ + 1,2-dioctadecanoyl-sn-glycerol 3-phosphate in the cytosol. Diacylglycerol kinase (n-C18:0), encoded by NMB1558.
- CTP C9H12N3O14P3 + H+ + 1,2-dioctadecanoyl-sn-glycerol 3-phosphate -> CDP-1,2-dioctadecanoylglycerol + Diphosphate in the cytosol. CDP-diacylglycerol synthetase (n-C18:0) (EC 2.7.7.41), encoded by NMB0185.
- CDP-1,2-dioctadecanoylglycerol + Glycerol 3-phosphate -> CMP C9H12N3O8P + H+ + Phosphatidylglycerophosphate (dioctadecanoyl, n-C18:0) in the cytosol. Phosphatidylglycerol synthase (n-C18:0) (EC 2.7.8.5), encoded by NMB1588.
- H2O + Phosphatidylglycerophosphate (dioctadecanoyl, n-C18:0) -> Phosphatidylglycerol (dioctadecanoyl, n-C18:0) + Phosphate in the cytosol. Phosphatidylglycerol phosphate phosphatase (n-C18:0) (EC 3.1.3.27), encoded by NMB0386.
- CDP-1,2-dioctadecanoylglycerol + L-Serine -> CMP C9H12N3O8P + H+ + Phosphatidylserine (dioctadecanoyl, n-C18:0) in the cytosol. Phosphatidylserine syntase (n-C18:0) (EC 2.7.8.8), encoded by NMB1318.
- H+ + Phosphatidylserine (dioctadecanoyl, n-C18:0) + 1e-07 Pyridoxal 5'-phosphate -> CO2 + Phosphatidylethanolamine (dioctadecanoyl, n-C18:0) in the cytosol. Phosphatidylserine decarboxylase (n-C18:0) (EC 4.1.1.65), encoded by NMB0963.
- 1,2-Diacyl-sn-glycerol (dioctadec-11-enoyl, n-C18:1) + ATP C10H12N5O13P3 -> ADP C10H12N5O10P2 + H+ + 1,2-dioctadec-11-enoyl-sn-glycerol 3-phosphate in the cytosol. Diacylglycerol kinase (n-C18:1), encoded by NMB0185.
- CTP C9H12N3O14P3 + H+ + 1,2-dioctadec-11-enoyl-sn-glycerol 3-phosphate -> cdpdodec7eg + Diphosphate in the cytosol. CDP-diacylglycerol synthetase (n-C18:1) (EC 2.7.7.41), encoded by NMB0185.
- cdpdodec7eg + Glycerol 3-phosphate -> CMP C9H12N3O8P + H+ + Phosphatidylglycerophosphate (dioctadec-11-enoyl, n-C18:1) in the cytosol. Phosphatidylglycerol synthase (n-C18:1) (EC 2.7.8.5), encoded by NMB1588.
- H2O + Phosphatidylglycerophosphate (dioctadec-11-enoyl, n-C18:1) -> Phosphatidylglycerol (dioctadec-11-enoyl, n-C18:1) + Phosphate in the cytosol. Phosphatidylglycerol phosphate phosphatase (n-C18:1) (EC 3.1.3.27), encoded by NMB0386.
- cdpdodec7eg + L-Serine -> CMP C9H12N3O8P + H+ + Phosphatidylserine (dioctadec-11-enoyl, n-C18:1) in the cytosol. Phosphatidylserine syntase (n-C18:1) (EC 2.7.8.8), encoded by NMB1318.
- H+ + Phosphatidylserine (dioctadec-11-enoyl, n-C18:1) + 1e-07 Pyridoxal 5'-phosphate -> CO2 + Phosphatidylethanolamine (dioctadec-11-enoyl, n-C18:1) in the cytosol. Phosphatidylserine decarboxylase (n-C18:1) (EC 4.1.1.65), encoded by NMB0963.
- Glycerol 3-phosphate + Dodecanoyl-ACP (n-C12:0ACP) -> ACP + 1-dodecanoyl-sn-glycerol 3-phosphate in the cytosol. Glycerol-3-phosphate acyltransferase (C12:0) (EC 2.3.1.15), encoded by Orphan.
- 1-dodecanoyl-sn-glycerol 3-phosphate + Dodecanoyl-ACP (n-C12:0ACP) -> ACP + 1,2-didodecanoyl-sn-glycerol 3-phosphate in the cytosol. 1-tetradecanoyl-sn-glycerol 3-phosphate O-acyltransferase (n-C12:0) (EC 2.3.1.51), encoded by NMB2034 or NMB1294.
- Glycerol 3-phosphate + Myristoyl-ACP (n-C14:0ACP) -> ACP + 1-tetradecanoyl-sn-glycerol 3-phosphate in the cytosol. Glycerol-3-phosphate acyltransferase (C14:0) (EC 2.3.1.15), encoded by Orphan.
- 1-tetradecanoyl-sn-glycerol 3-phosphate + Myristoyl-ACP (n-C14:0ACP) -> ACP + 1,2-ditetradecanoyl-sn-glycerol 3-phosphate in the cytosol. 1-tetradecanoyl-sn-glycerol 3-phosphate O-acyltransferase (n-C14:0) (EC 2.3.1.51), encoded by NMB2034 or NMB1294.
- Glycerol 3-phosphate + Cis-tetradec-7-enoyl-[acyl-carrier protein] (n-C14:1) -> ACP + 1-tetradec-7-enoyl-sn-glycerol 3-phosphate in the cytosol. Glycerol-3-phosphate acyltransferase (C14:1) (EC 2.3.1.15), encoded by Orphan.
- 1-tetradec-7-enoyl-sn-glycerol 3-phosphate + Cis-tetradec-7-enoyl-[acyl-carrier protein] (n-C14:1) -> ACP + 1,2-ditetradec-7-enoyl-sn-glycerol 3-phosphate in the cytosol. 1-tetradec-7-enoyl-sn-glycerol 3-phosphate O-acyltransferase (n-C14:1) (EC 2.3.1.51), encoded by NMB2034 or NMB1294.
- Glycerol 3-phosphate + Palmitoyl-ACP (n-C16:0ACP) -> ACP + 1-hexadecanoyl-sn-glycerol 3-phosphate in the cytosol. Glycerol-3-phosphate acyltransferase (C16:0) (EC 2.3.1.15), encoded by Orphan.
- 1-hexadecanoyl-sn-glycerol 3-phosphate + Palmitoyl-ACP (n-C16:0ACP) -> ACP + 1,2-dihexadecanoyl-sn-glycerol 3-phosphate in the cytosol. 1-hexadecanoyl-sn-glycerol 3-phosphate O-acyltransferase (n-C16:0) (EC 2.3.1.51), encoded by NMB2034 or NMB1294.
- Glycerol 3-phosphate + Octadecanoyl-ACP (n-C18:0ACP) -> 1-octadecanoyl-sn-glycerol 3-phosphate + ACP in the cytosol. Glycerol-3-phosphate acyltransferase (C18:0) (EC 2.3.1.15), encoded by Orphan.
- 1-octadecanoyl-sn-glycerol 3-phosphate + Octadecanoyl-ACP (n-C18:0ACP) -> ACP + 1,2-dioctadecanoyl-sn-glycerol 3-phosphate in the cytosol. 1-octadecanoyl-sn-glycerol 3-phosphate O-acyltransferase (n-C18:0) (EC 2.3.1.51), encoded by NMB2034 or NMB1294.
- Glycerol 3-phosphate + oct7eACP -> 1odec7eg3p + ACP in the cytosol. Glycerol-3-phosphate acyltransferase (C18:1) (EC 2.3.1.15), encoded by Orphan.
- 1odec7eg3p + oct7eACP -> ACP + 1,2-dioctadec-11-enoyl-sn-glycerol 3-phosphate in the cytosol. 1-octadec-7-enoyl-sn-glycerol 3-phosphate O-acyltransferase (n-C18:1) (EC 2.3.1.51), encoded by NMB2034 or NMB1294.
- H2O + Phosphatidylglycerophosphate (didodecanoyl, n-C12:0) -> Phosphatidylglycerol (didodecanoyl, n-C12:0) + Phosphate in the periplasm. Phosphatidylglycerol phosphate phosphatase (periplasm, n-C14:0) (EC 3.1.3.27), encoded by NMB0386.
- H2O [periplasm] + Phosphatidylglycerol (didodecanoyl, n-C12:0) [periplasm] + 1e-07 ca2 [cytosol] -> 2-Acyl-sn-glycero-3-phosphoglycerol (n-C12:0) [periplasm] + Dodecanoate (n-C12:0) [periplasm] + H+ [periplasm]. Phospholipase A1 (phosphatidylglycerol, n-C12:0) (periplasm), encoded by NMB0464.
- H2O + Phosphatidylglycerophosphate (ditetradecanoyl, n-C14:0) -> Phosphatidylglycerol (ditetradecanoyl, n-C14:0) + Phosphate in the periplasm. Phosphatidylglycerol phosphate phosphatase (periplasm, n-C14:0), encoded by NMB0386.
- H2O [periplasm] + Phosphatidylglycerol (ditetradecanoyl, n-C14:0) [periplasm] + 1e-07 ca2 [cytosol] -> 2-Acyl-sn-glycero-3-phosphoglycerol (n-C14:0) [periplasm] + H+ [periplasm] + Tetradecanoate (n-C14:0) [periplasm]. Phospholipase A1 (phosphatidylglycerol, n-C14:0) (periplasm), encoded by NMB0464.
- H2O + Phosphatidylglycerophosphate (ditetradec-7-enoyl, n-C14:1) -> Phosphatidylglycerol (ditetradec-7-enoyl, n-C14:1) + Phosphate in the periplasm. Phosphatidylglycerol phosphate phosphatase (periplasm, n-C14:1), encoded by NMB0386.
- H2O [periplasm] + Phosphatidylglycerol (ditetradec-7-enoyl, n-C14:1) [periplasm] + 1e-07 ca2 [cytosol] -> 2-Acyl-sn-glycero-3-phosphoglycerol (n-C14:1) [periplasm] + H+ [periplasm] + Tetradecenoate (n-C14:1) [periplasm]. Phospholipase A1 (phosphatidylglycerol, n-C14:1) (periplasm), encoded by NMB0464.
- H2O + Phosphatidylglycerophosphate (dihexadecanoyl, n-C16:0) -> Phosphatidylglycerol (dihexadecanoyl, n-C16:0) + Phosphate in the periplasm. Phosphatidylglycerol phosphate phosphatase (periplasm, n-C16:0) (EC 3.1.3.27), encoded by NMB0386.
- H2O [periplasm] + Phosphatidylglycerol (dihexadecanoyl, n-C16:0) [periplasm] + 1e-07 ca2 [cytosol] -> 2-Acyl-sn-glycero-3-phosphoglycerol (n-C16:0) [periplasm] + H+ [periplasm] + Hexadecanoate (n-C16:0) [periplasm]. Phospholipase A1 (phosphatidylglycerol, n-C16:0) (periplasm), encoded by NMB0464.
- H2O + Phosphatidylglycerophosphate (dioctadecanoyl, n-C18:0) -> Phosphatidylglycerol (dioctadecanoyl, n-C18:0) + Phosphate in the periplasm. Phosphatidylglycerol phosphate phosphatase (periplasm, n-C18:0) (EC 3.1.3.27), encoded by NMB0386.
- H2O [periplasm] + Phosphatidylglycerol (dioctadecanoyl, n-C18:0) [periplasm] + 1e-07 ca2 [cytosol] -> 2-Acyl-sn-glycero-3-phosphoglycerol (n-C18:0) [periplasm] + H+ [periplasm] + Octadecanoate (n-C18:0) [periplasm]. Phospholipase A1 (phosphatidylglycerol, n-C18:0) (periplasm), encoded by NMB0464.
- H2O + Phosphatidylglycerophosphate (dioctadec-11-enoyl, n-C18:1) -> Phosphatidylglycerol (dioctadec-11-enoyl, n-C18:1) + Phosphate in the periplasm. Phosphatidylglycerol phosphate phosphatase (periplasm, n-C18:1) (EC 3.1.3.27), encoded by NMB0386.
- H2O [periplasm] + Phosphatidylglycerol (dioctadec-11-enoyl, n-C18:1) [periplasm] + 1e-07 ca2 [cytosol] -> 2-Acyl-sn-glycero-3-phosphoglycerol (n-C18:1) [periplasm] + H+ [periplasm] + Octadecenoate (n-C18:1) [periplasm]. Phospholipase A1 (phosphatidylglycerol, n-C18:1) (periplasm), encoded by NMB0464.
- H2O [periplasm] + 1,2-didodecanoyl-sn-glycerol 3-phosphate [periplasm] + 1e-07 ca2 [cytosol] -> 2-dodecanoyl-sn-glycerol 3-phosphate [periplasm] + Dodecanoate (n-C12:0) [periplasm]. Phospholipase A1 (phosphatidate, n-C12:0) (periplasm) (EC 3.1.1.32), encoded by NMB0464.
- H2O [periplasm] + 1,2-ditetradecanoyl-sn-glycerol 3-phosphate [periplasm] + 1e-07 ca2 [cytosol] -> 2-tetradecanoyl-sn-glycerol 3-phosphate [periplasm] + Tetradecanoate (n-C14:0) [periplasm]. Phospholipase A1 (phosphatidate, n-C14:0) (periplasm) (EC 3.1.1.32), encoded by NMB0464.
- H2O [periplasm] + 1,2-ditetradec-7-enoyl-sn-glycerol 3-phosphate [periplasm] + 1e-07 ca2 [cytosol] -> 2-tetradec-7-enoyl-sn-glycerol 3-phosphate [periplasm] + Tetradecenoate (n-C14:1) [periplasm]. Phospholipase A1 (phosphatidate, n-C14:1) (periplasm) (EC 3.1.1.32), encoded by NMB0464.
- H2O [periplasm] + 1,2-dihexadecanoyl-sn-glycerol 3-phosphate [periplasm] + 1e-07 ca2 [cytosol] -> 2-hexadecanoyl-sn-glycerol 3-phosphate [periplasm] + Hexadecanoate (n-C16:0) [periplasm]. Phospholipase A1 (phosphatidate, n-C16:0) (periplasm) (EC 3.1.1.32), encoded by NMB0464.
- H2O [periplasm] + 1,2-dioctadecanoyl-sn-glycerol 3-phosphate [periplasm] + 1e-07 ca2 [cytosol] -> 2-octadecanoyl-sn-glycerol 3-phosphate [periplasm] + Octadecanoate (n-C18:0) [periplasm]. Phospholipase A1 (phosphatidate, n-C18:0) (periplasm) (EC 3.1.1.32), encoded by NMB0464.
- H2O [periplasm] + 1,2-dioctadec-11-enoyl-sn-glycerol 3-phosphate [periplasm] + 1e-07 ca2 [cytosol] -> 2odec7eg3p [periplasm] + Octadecenoate (n-C18:1) [periplasm]. Phospholipase A1 (phosphatidate, n-C18:1) (periplasm), encoded by NMB0464.
- H2O [periplasm] + Phosphatidylethanolamine (didodecanoyl, n-C12:0) [periplasm] + 1e-07 ca2 [cytosol] -> 2-Acyl-sn-glycero-3-phosphoethanolamine (n-C12:0) [periplasm] + Dodecanoate (n-C12:0) [periplasm] + H+ [periplasm]. Phospholipase A1 (phosphatidylethanolamine, n-C12:0) (periplasm), encoded by NMB0464.
- H2O [periplasm] + Phosphatidylethanolamine (ditetradecanoyl, n-C14:0) [periplasm] + 1e-07 ca2 [cytosol] -> 2-Acyl-sn-glycero-3-phosphoethanolamine (n-C14:0) [periplasm] + H+ [periplasm] + Tetradecanoate (n-C14:0) [periplasm]. Phospholipase A1 (phosphatidylethanolamine, n-C14:0) (periplasm), encoded by NMB0464.
- H2O [periplasm] + Phosphatidylethanolamine (ditetradec-7-enoyl, n-C14:1) [periplasm] + 1e-07 ca2 [cytosol] -> 2-Acyl-sn-glycero-3-phosphoethanolamine (n-C14:1) [periplasm] + H+ [periplasm] + Tetradecenoate (n-C14:1) [periplasm]. Phospholipase A1 (phosphatidylethanolamine, n-C14:1) (periplasm), encoded by NMB0464.
- H2O [periplasm] + Phosphatidylethanolamine (dihexadecanoyl, n-C16:0) [periplasm] + 1e-07 ca2 [cytosol] -> 2-Acyl-sn-glycero-3-phosphoethanolamine (n-C16:0) [periplasm] + H+ [periplasm] + Hexadecanoate (n-C16:0) [periplasm]. Phospholipase A1 (phosphatidylethanolamine, n-C16:0) (periplasm) (EC 3.1.1.32), encoded by NMB0464.
- H2O [periplasm] + Phosphatidylethanolamine (dioctadecanoyl, n-C18:0) [periplasm] + 1e-07 ca2 [cytosol] -> 2-Acyl-sn-glycero-3-phosphoethanolamine (n-C18:0) [periplasm] + H+ [periplasm] + Octadecanoate (n-C18:0) [periplasm]. Phospholipase A1 (phosphatidylethanolamine, n-C18:0) (periplasm) (EC 3.1.1.32), encoded by NMB0464.
- H2O [periplasm] + Phosphatidylethanolamine (dioctadec-11-enoyl, n-C18:1) [periplasm] + 1e-07 ca2 [cytosol] -> 2-Acyl-sn-glycero-3-phosphoethanolamine (n-C18:1) [periplasm] + H+ [periplasm] + Octadecenoate (n-C18:1) [periplasm]. Phospholipase A1 (phosphatidylethanolamine, n-C18:1) (periplasm), encoded by NMB0464.

Subsystem: Glycerophospholipid metabolism